Candidate Homo sapiens genes, from OCR of the figure and alias matching: EGFR, PTEN, MTOR
Candidate Mus musculus genes, from OCR of the figure and alias matching: Egfr, Pten, Mtor

Caption: The activity of PI3K signaling pathway in normal and tumor cells. Left panel represents the activity of the pathway in the normal intestinal epithelial cells. Right panel shows three models of hyperactivation of the PI3K pathway in the colorectal cancer cells caused by EGFR copy number increased, PI3K and PTEN mutations, respectively. Red star – activation; red crossed lines – inactivation; dashed lines – irrelevant signal.
Paper: High-Throughput Screening Strategies for Targeted Identification Small-Molecule Compounds Towards Activated Pathways in Colorectal Cancer. Agnieszka B. Bialkowska, et al. Future Oncol. ;8(3):259-272. PMC3425953, F3
Pathway figure: The activity of PI3K signaling pathway in normal and tumor cells
